Compound: 8,9-EET
KEGG compound C14769
Also called: (5Z,11Z,14Z)-8,9-Epoxyeicosa-5,11,14-trienoic acid; (5Z,11Z,14Z)-8,9-Epoxyicosa-5,11,14-trienoic acid

Properties
Formula: C20H32O3
Exact mass: 320.2351
Mol weight: 320.47

Reactions
Arachidonate + Oxygen + NADPH + H+ <=> 8,9-EET + NADP+ + H2O (R07051, EC 1.14.14.1, 1.14.14.-)
8,9-EET + H2O <=> 8,9-DHET (R07110, EC 3.3.2.10)

Pathways
Arachidonic acid metabolism (map00590)
Metabolic pathways (map01100)
Vascular smooth muscle contraction (map04270)
Serotonergic synapse (map04726)
Inflammatory mediator regulation of TRP channels (map04750)
Ovarian steroidogenesis (map04913)

Classification
Lipids > FA  Fatty acyls > FA03 Eicosanoids > FA0308 Epoxyeicosatrienoic acids

Cross-references
PubChem: 17395767
ChEBI: 34490
LIPIDMAPS: LMFA03080003
J-GLOBAL: J428.162D
